L-Menthol (cpd00319) in ModelSEED biochemistry

formula C10H20O, charge 0, mass 156.0; SMILES CC(C)[C@@H]1CC[C@@H](C)C[C@H]1O; InChIKey NOOLISFMXDJSKH-KXUCPTDWSA-N

Synonyms: (-)-(1R,3R,4S)-menthol; (-)-Menthol; (-)-menthol; (1R,2S,5R)-5-methyl-2-(propan-2-yl)cyclohexan-1-ol; (1R,3R,4S)-(-)-menthol; (1R-(1-alpha,2-beta,5-alpha))-5-methyl-2-(1-methylethyl)cyclohexanol; (1alpha,2beta,5alpha)-5-methyl-2(1-methylethyl)cyclohexanol; levomenthol

KEGG C00400; MetaCyc --MENTHOL; ChEBI 15409

Formed in:
- NADPH + H+ + (R)-(+)-Citronellal => NADP + L-Menthol (rxn35701, EC 1.1.1.71)
- NADH + H+ + (R)-(+)-Citronellal => NAD + L-Menthol (rxn35702, EC 1.1.1.71)
- NADPH + H+ + (S)-(-)-Citronellal => NADP + L-Menthol (rxn35703, EC 1.1.1.71)
- NADH + H+ + (S)-(-)-Citronellal => NAD + L-Menthol (rxn35704, EC 1.1.1.71)
- NADPH + Decanal => NADP + H+ + L-Menthol (rxn35705, EC 1.1.1.71)
- NADH + Decanal => NAD + H+ + L-Menthol (rxn35706, EC 1.1.1.71)
- NADPH + 3 H+ + Geranial => NADP + L-Menthol (rxn35707, EC 1.1.1.71)
- NADH + 3 H+ + Geranial => NAD + L-Menthol (rxn35708, EC 1.1.1.71)
Consumed in:
- NADP + L-Menthol <=> NADPH + H+ + l-Menthone (rxn01566, EC 1.1.1.207)
- NADPH + O2 + H+ + L-Menthol => H2O + NADP + p-Menthane-3,8-diol (rxn01567, EC 1.14.13.46)
- UDP-glucose + L-Menthol <=> UDP + H+ + (-)-Menthyl O-beta-D-glucoside (rxn01568, EC 2.4.1.127)
- Acetyl-CoA + L-Menthol <=> CoA + Menthyl acetate (rxn12171, EC 2.3.1.69)
- L-Menthol + UDP-GLUCOSE <=> UDP + H+ + (-)-Menthyl O-beta-D-glucoside (rxn17509, EC 2.4.1.127)
- NADP + L-Menthol <=> NADPH + 3 H+ + 4-isopropylcyclohexenecarbaldehyde (rxn35699, EC 1.1.1.71)
- NAD + L-Menthol <=> NADH + 3 H+ + 4-isopropylcyclohexenecarbaldehyde (rxn35700, EC 1.1.1.71)